Curated chemical-gene interactions, Comparative Toxicogenomics Database
Organism: Homo sapiens

The compound binds to protein:
- APOA1 (PMID 18778096)

Compound: 9,12-dioxo-10-dodecenoic acid (MeSH C418762)
